The role of USP25 in regulating the immunosuppressive TIME in HNSCC
USP25 attenuates the immunosuppressive tumor microenvironment via the deubiquitination of TAB2 in head and neck squamous cell carcinoma. Xingchen Li, et al. Cell Death Discov. 2026;12(NA). PMC12811241, F8

USP25 inhibits the activation of the MAPK signaling pathway by binding to TAB2 and removing K63-specific polyubiquitin chains, thereby inhibiting MDSC accumulation and hence bolstering T-cell function in HNSCC

Candidate Homo sapiens genes, from OCR of the figure and alias matching: USP25, TAB2, TAB3
